ASAP3 (Homo sapiens): relations recorded in Comparative Toxicogenomics Database
Pathway Commons computed the links between genes from records about chemicals. Many just mean that two genes share a chemical or a treatment in the cited papers.

ASAP3 has its expression controlled by NOG [PMID 27188386].
ASAP3 is affected by (+)-catechin [PMID 24763279]; Arsenic [PMID 32525701]; CGP 52608 [PMID 28238834]; N(alpha)-methyl-L-tryptophan [PMID 31054353]; Selenium [PMID 19244175]; T-2 toxin [PMID 31863870]; Vitamin E [PMID 19244175]; Zinc deficiency [PMID 18356318]; acrylamide [PMID 32763439]; aflatoxin B1 [PMID 27153756]; aristolochic acid A [PMID 33212167]; benzo[a]pyrene [PMID 27901495]; bisphenol A [PMID 29275510, 31601247, 32156529]; caffeine [PMID 35688186]; cisplatin [PMID 27392435]; copper(II) sulfate [PMID 19549813]; cyclosporin A [PMID 25562108]; dorsomorphin [PMID 27188386]; doxorubicin [PMID 29803840]; entinostat [PMID 26272509, 27188386]; fulvestrant [PMID 31601247]; hydralazine [PMID 17183730]; hydroquinone O-beta-D-glucopyranoside [PMID 17103032]; isotretinoin [PMID 20436886]; paracetamol [PMID 22230336, 33387578].
ASAP3 is affected by sunitinib [PMID 31533062]; testosterone enanthate [PMID 17440010]; valproic acid [PMID 17183730, 23527032, 26272509, 27188386, 29154799].
ASAP3 is in a complex with RORA.